Regulon: HrcA regulon
Species: Gloeobacter violaceus PCC 7421
Database: RegPrecise 3
Biological process: Heat shock response
Effector: Heat shock
Regulator family: HrcA
Regulator locus tag: gll2271
Regulog: HrcA - Cyanobacteria
Regulator type: Transcription factor
Regulation mode: repressor
Size: 4 genes in 2 operons
Method: comparative genomics reconstruction; positions are relative to the first gene's start codon

Regulated operons:
Operon groES-groEL
  Site: TTAGCACTT-(9)-GAGTGCTAA at -66 (score 9.6)
  groES (gvip396): Heat shock protein 60 family co-chaperone GroES
  groEL (gvip397): Heat shock protein 60 family chaperone GroEL
Operon groES-groEL
  Site: TTAGCACTC-(9)-CAGTGCTAA at -92 (score 9.6)
  groES (gvip139): Heat shock protein 60 family co-chaperone GroES
  groEL (gvip138): Heat shock protein 60 family chaperone GroEL
